TIMM22: pathway-derived functional interactions
Reactome functional interaction network. Organism: Homo sapiens.

TIMM22 is functionally linked, without direction, to [same complex, shared input] SLC25A6, TIMM10, TIMM10B, TIMM9, YME1L1.